# DGK3, diacylglycerol kinase 3 (Arabidopsis thaliana)

Lipid-related gene in the LIPID MAPS Proteome Database (LMP010130). Gene ID 816388. UniProt Q8VZG1.

Synonyms: ATDGK3; DGK3; diacylglycerol kinase 3; MSF3.11; MSF3_11
Alternate names: diacylglycerol kinase 3
EC Number: 2.7.1.107
Catalytic Activity: ATP + 1,2-diacyl-sn-glycerol = ADP + 1,2- diacyl-sn-glycerol 3-phosphate.
Function: Phosphorylates the second messenger diacylglycerol (DAG) to generate phosphatidic acid (PA), another important signaling molecule. PA is required for plant development and responses to abiotic stress and pathogen attack. May be involved in the accumulation of PA during cold stress (By similarity). {ECO:0000250}.
Similarity: Belongs to the eukaryotic diacylglycerol kinase family. {ECO:0000305}.
Similarity: Contains 1 DAGKc domain. {ECO:0000255 PROSITE- ProRule:PRU00783}.
Subunit: Monomer. {ECO:0000250}.
KEGG pathways: Glycerolipid metabolism; Glycerophospholipid metabolism; Metabolic pathways; Phosphatidylinositol signaling system
GO function: ATP binding (IEA); diacylglycerol kinase activity (IEA); NAD+ kinase activity (IEA)
GO process: defense response (IEA); protein kinase C-activating G-protein coupled receptor signaling pathway (IEA)
GO component: membrane (IDA); plasma membrane (IDA); plasmodesma (IDA)
Domains: ATP-NAD kinase-like domain; Diacylglycerol kinase, accessory domain; Diacylglycerol kinase, catalytic domain; Diacylglycerol kinase, plant